# PDE5A (phosphodiesterase 5A)

Organism: Homo sapiens
Source: PhosphoSitePlus regulatory sites

Modified sites with a known effect (2):
- S102 phosphorylation: GTPTRKIsASEFDRP | function: molecular association, regulation; enzymatic activity, inhibited; protein conformation; enzymatic activity, induced | other binding: Other (induced) | PMID 16690614; 25247292
- S104 phosphorylation: PTRKISAsEFDRPLR | function: enzymatic activity, inhibited; protein conformation | PMID 25247292

Protein type: EC 3.1.4.35; Nucleotide Metabolism - purine; Phosphodiesterase
UniProt: O76074
